RHEA:84147: 6-methylsalicylate + AH2 + O2 + H(+) = 3-methylcatechol + A + CO2 + H2O

Participants:
- 6-methylsalicylate: CHEBI:36658; formula C8H7O3, charge -1; SMILES Cc1cccc(O)c1C(=O)[O-]
- AH2 [hydrogen donor]: CHEBI:17499; formula H2R, charge 0; SMILES [H]*[H]
- O2 [dioxygen]: CHEBI:15379; formula O2, charge 0; SMILES O=O
- H(+) [hydron]: CHEBI:15378; formula H, charge 1; SMILES [H+]
- 3-methylcatechol: CHEBI:18404; formula C7H8O2, charge 0; SMILES Cc1cccc(O)c1O
- A [hydrogen acceptor]: CHEBI:13193; formula R, charge 0; SMILES *
- CO2 [carbon dioxide]: CHEBI:16526; formula CO2, charge 0; SMILES O=C=O
- H2O [water]: CHEBI:15377; formula H2O, charge 0; SMILES O
Reaction SMILES (left to right): CC1=CC=CC(O)=C1C(=O)[O-].[H]*[H].O=O.[H+]>>CC1=C(O)C(O)=CC=C1.*.O=C=O.[H]O[H]
Status: approved, chemically balanced.

Enzymes curated in Swiss-Prot (1 proteins, 1 organisms):
- Aspergillus terreus (strain NIH 2624 / FGSC A1156): atA, 6-methylsalicylate 1-monooxygenase atA (Q0CJ62; physiological direction left-to-right; experimental; PMID:29391515)

Literature: PMID:29391515
